# UDP-glucose:nicotinate N-glucosyltransferase
KEGG reaction R01722

Equation
UDP-glucose + Nicotinate <=> UDP + N-Glucosylnicotinate

Compounds
UDP (C00015, C9H14N2O12P2)
UDP-glucose (C00029, C15H24N2O17P2)
Nicotinate (C00253, C6H5NO2)
N-Glucosylnicotinate (C03003, C12H16NO7)

Substrate-product pairs
UDP / UDP-glucose (RC00005)
Nicotinate / N-Glucosylnicotinate (RC00033)

Enzymes
nicotinate glucosyltransferase (EC 2.4.1.196)

Cross-references
RHEA: 19440
